Sodium:potassium-exchanging ATPase complex, FXYD2 variant
Organism: Mus musculus
Complex Portal accession: CPX-126
Also called: sodium:potassium ATPase alpha-beta-gamma complex; sodium:potassium pump; Na+/K+ ATPase alpha-beta-gamma complex; Na(+)/K(+)-ATPase pump; Na+/K+-exchanging ATPase complex; Na+/K+-ATPase pump; Na+/K+ pump; Na(+)/K(+) pump; Na(+)/K(+)-exchanging ATPase complex; sodium:potassium ATPase pump; Na(+)/K(+) ATPase alpha-beta-gamma complex
Assembly: Heterotrimer

An ATPase-dependent transmembrane transport complex capable of generating electrochemical gradients by exchanging three intracellular sodium ions for two extracellular potassium ions during each cycle of ATP hydrolysis. Na+/K+ pumps can also generate an inward current of protons. Each transport cycle comprises a sequence of conformational transitions that permit extracellular K+ ions to access the binding sites in phosphorylated pumps and cytoplasmic Na+ ions to access the sites after dephosphorylation . Binding of the third Na+ ion triggers autophosphorylation, and binding of the second K+ ion prompts auto-dephosphorylation. This coupling of alternating ion access to ATP hydrolysis ensures forward, energetically uphill, progress of the Na+/K+ transport cycle. The larger pumped Na+ efflux than K+ influx constitutes outward current, a direction tending to make the membrane potential more negative. However, because each step in the cycle is reversible , if the normally transported intracellular Na+ and extracellular K+ are both scarce, the cycle can run backward, thus synthesizing ATP and generating inward, depolarizing current.

Properties: The alpha subunit contains the Na+, K+ and ATP binding sites. The beta subunit is required for routeing of the alpha subunit to the plasma membrane and for occlusion of the K+ ions. The gamma subunit regulates the pumping activity in a tissue- and isoform-specific way. Occlusion of K+ is vital for the stability of the complex.

Gene Ontology: cellular sodium ion homeostasis (GO:0006883); sodium:potassium-exchanging ATPase complex (GO:0005890); sodium:potassium-exchanging ATPase activity (GO:0005391); ATP binding (GO:0005524); potassium ion binding (GO:0030955); sodium ion binding (GO:0031402); potassium ion import across plasma membrane (GO:1990573); sodium ion export from cell (GO:0036376); establishment or maintenance of transmembrane electrochemical gradient (GO:0010248); proton binding (GO:1901691); hydrogen ion transmembrane transport (GO:1902600); hydrogen ion transmembrane transporter activity (GO:0015078); cellular potassium ion homeostasis (GO:0030007)

Components:
1. Atp1b1 (Sodium/potassium-transporting ATPase subunit beta-1, UniProt P14094), 1 copy
2. Fxyd2 (Sodium/potassium-transporting ATPase subunit gamma, UniProt Q04646), 1 copy
3. Atp1a1 (Sodium/potassium-transporting ATPase subunit alpha-1, UniProt Q8VDN2), 1 copy

Ligands: Mg2+ (CHEBI:18420); Rb+ (CHEBI:49847); K+ (CHEBI:29103); Na+ (CHEBI:29101); ATP (CHEBI:15422)
EC: 3.6.3.9
Evidence: biological system reconstruction evidence based on orthology evidence used in manual assertion (ECO:0005544)
References: PMID 18075585, PMID 25772291, PMID 19542013